Disopyramide phosphate (JAN/USP)
KEGG drug D00637
Also called: Norpace (TN)

## Properties
* Formula: C21H29N3O. H3PO4
* Exact mass: 437.2080
* Mol weight: 437.47

## Efficacy
* Antiarrhythmic, Sodium channel blocker

## Targets
* SCN1A
* SCN2A
* SCN3A
* SCN4A
* SCN5A
* SCN8A
* SCN9A
* SCN10A
* SCN11A

## Pathways of the targets
* Adrenergic signaling in cardiomyocytes (hsa04261)
* Dopaminergic synapse (hsa04728)

## Metabolism
* Enzyme: CYP3A4

## Class
* Cardiovascular agent
* DG01653  Antiarrhythmics
* DG01652  Class I antiarrhythmic agent
* DG01649  Class Ia antiarrhythmic agent
* Metabolizing enzyme substrate
* DG01633  CYP3A/CYP3A4 substrate
* DG02913  CYP3A4 substrate

## Classification
* Anatomical Therapeutic Chemical (ATC) classification > C CARDIOVASCULAR SYSTEM > C01 CARDIAC THERAPY > C01B ANTIARRHYTHMICS, CLASS I AND III > C01BA Antiarrhythmics, class Ia > C01BA03 Disopyramide
* USP drug classification > Cardiovascular Agents > Antiarrhythmics > Vaughn Williams-Class I > Disopyramide
* Therapeutic category of drugs in Japan > 2  Agents affecting individual organs > 21  Cardiovascular agents > 212  Antiarrhythmic agents > 2129  Others
* Drug groups > Cardiovascular agent > DG01653  Antiarrhythmics > DG01652  Class I antiarrhythmic agent > DG01649  Class Ia antiarrhythmic agent > DG00194  Disopyramide
* Drug groups > Metabolizing enzyme substrate > DG01633  CYP3A/CYP3A4 substrate > DG02913  CYP3A4 substrate > DG00194  Disopyramide
* Target-based classification of drugs > Ion channels > Voltage-gated ion channels > Sodium channels > SCN1A
* Target-based classification of drugs > Ion channels > Voltage-gated ion channels > Sodium channels > SCN2A
* Target-based classification of drugs > Ion channels > Voltage-gated ion channels > Sodium channels > SCN3A
* Target-based classification of drugs > Ion channels > Voltage-gated ion channels > Sodium channels > SCN4A
* Target-based classification of drugs > Ion channels > Voltage-gated ion channels > Sodium channels > SCN5A
* Target-based classification of drugs > Ion channels > Voltage-gated ion channels > Sodium channels > SCN8A
* Target-based classification of drugs > Ion channels > Voltage-gated ion channels > Sodium channels > SCN9A
* Target-based classification of drugs > Ion channels > Voltage-gated ion channels > Sodium channels > SCN10A
* Target-based classification of drugs > Ion channels > Voltage-gated ion channels > Sodium channels > SCN11A
* Drug metabolizing enzymes and transporters [br08309.html] > Drug metabolizing enzymes

## Comment
* Same as: C07740
* Therapeutic category: 2129
* ATC code: C01BA03
* Chemical structure group: DG00194
* Product (DG00194): D00303<JP> D00637<JP/US>

## Cross-references
* CAS: 22059-60-5
* PubChem: 7847703
* ChEBI: 4658
* LigandBox: D00637
* J-GLOBAL: J289.957D
